Swap70 (MGI:MGI:1298390)
GO-CAM causal activity model. Organism: Mus musculus.

Annotated activities:
- Swap70 has ATP binding [PMID 9642267]
- Swap70 has DNA binding [PMID 9642267]
- Swap70 acts causally upstream of or within isotype switching [PMID 9642267]
- Swap70 acts causally upstream of or within somatic cell DNA recombination [PMID 9642267]
Other statements:
- Swap70 (located in nucleus) [PMID 9642267]